TFIID-beta complex 2

Organism: Homo sapiens

Subunits
Transcription initiation factor TFIID subunit 1 (TAF1, UniProt P21675), EC 2.3.1.48; 2.7.11.1. Largest component and core scaffold of the TFIID basal transcription factor complex. Contains novel N- and C-terminal Ser/Thr kinase domains which can autophosphorylate or transphosphorylate other transcription factors. Phosphorylates TP53 on 'Thr-55' which leads to MDM2-mediated degradation of TP53. Phosphorylates GTF2A1 and GTF2F1 on Ser residues. Possesses DNA- binding activity. Essential for progression of the G1 phase of the cell cycle
Transcription initiation factor TFIID subunit 10 (TAF10, UniProt Q12962). TAFs are components of the transcription factor IID (TFIID) complex, PCAF histone acetylase complex and TBP-free TAFII complex (TFTC). TIIFD is a multimeric protein complex that plays a central role in mediating promoter responses to various activators and repressors.
Transcription initiation factor TFIID subunit 11 (TAF11, UniProt Q15544). Core TAFII present in both of the previously described TFIID species which either lack or contain TAFII30 (TFIID alpha and TFIID beta respectively).
Transcription initiation factor TFIID subunit 12 (TAF12, UniProt Q16514). TAFs are components of the transcription factor IID (TFIID) complex, PCAF histone acetylase complex and TBP-free TAFII complex (TFTC). TAFs components-TIIFD are essential for mediating regulation of RNA polymerase transcription.
Transcription initiation factor TFIID subunit 13 (TAF13, UniProt Q15543). TFIID beta-specific TAFII.
Transcription initiation factor TFIID subunit 2 (TAF2, UniProt Q6P1X5). Transcription factor TFIID is one of the general factors required for accurate and regulated initiation by RNA polymerase II. TFIID is a multimeric protein complex that plays a central role in mediating promoter responses to various activators and repressors. It requires core promoter-specific cofactors for productive transcription stimulation. TAF2 stabilizes TFIID binding to core promoter.
Transcription initiation factor TFIID subunit 4 (TAF4, UniProt O00268). Makes part of TFIID is a multimeric protein complex that plays a central role in mediating promoter responses to various activators and repressors. Potentiates transcriptional activation by the AF-2S of the retinoic acid, vitamin D3 and thyroid hormone
Transcription initiation factor TFIID subunit 5 (TAF5, UniProt Q15542). TAFs are components of the transcription factor IID (TFIID) complex, PCAF histone acetylase complex and TBP-free TAFII complex (TFTC). TAFs components-TIIFD are essential for mediating regulation of RNA polymerase transcription. TAF5/TAFII100 interacts strongly with the histone H4-related TAF6/TAFII80 and the histone H3-related TAF9/TAFII31, as well as a stable complex comprised of both TAF5/TAFII80 and TAF6/TAFII31. Apparently weaker interactions of TAF5/TAFII100 with TBP, TAF1/TAFII250, TAF11/TAFII28, and TAF12/TAFII20, but not TAF7/TAFII55, also have been observed.
Transcription initiation factor TFIID subunit 6 (TAF6, UniProt P49848). TAFs are components of the transcription factor IID (TFIID) complex, PCAF histone acetylase complex and TBP-free TAFII complex (TFTC). TIIFD is multimeric protein complex that plays a central role in mediating promoter responses to various activators and repressors.
Transcription initiation factor TFIID subunit 7 (TAF7, UniProt Q15545). Functions as a component of the DNA-binding general transcription factor complex TFIID, a multimeric protein complex that plays a central role in mediating promoter responses to various activators and repressors. Present in both of the previously described TFIID species which either lack or contain TAFII30 (TFIID alpha and TFIID beta respectively).
Transcription initiation factor TFIID subunit 9 (TAF9, UniProt Q16594). Essential for cell viability. TAF9 and TAF9B are involved in transcriptional activation as well as repression of distinct but overlapping sets of genes. May have a role in gene regulation associated with apoptosis. TAFs are components of the transcription factor IID (TFIID) complex, the TBP-free TAFII complex (TFTC), the PCAF histone acetylase complex and the STAGA transcription coactivator-HAT complex. TFIID or TFTC are essential for the regulation of RNA polymerase II-mediated transcription.
TATA-box-binding protein (TBP, UniProt P20226). General transcription factor that functions at the core of the DNA-binding multiprotein factor TFIID. Binding of TFIID to the TATA box is the initial transcriptional step of the pre-initiation complex (PIC), playing a role in the activation of eukaryotic genes transcribed by RNA polymerase II. Component of the transcription factor SL1/TIF-IB complex, which is involved in the assembly of the PIC (preinitiation complex) during RNA polymerase I-dependent transcription. The rate of PIC formation probably is primarily dependent on the rate of association of SL1 with the rDNA promoter. SL1 is involved in stabilization of nucleolar transcription factor 1/UBTF on rDNA.